Class: catalytic receptor

Ligands:
1. Endogenous: TGFβ1 [TGFB1] (agonist; human)
2. Endogenous: TGFβ2 [TGFB2] (agonist; human)
3. Endogenous: TGFβ3 [TGFB3] (agonist; human)

Rank order of potency: Smad2, Smad3 (Human)

Target: Transforming growth factor β receptor
Family: RSTK functional heteromers
Subunits: transforming growth factor beta receptor 1|transforming growth factor beta receptor 2|transforming growth factor beta receptor 3